Organism: Homo sapiens
Source: miRTarBase
Content: experimentally tested microRNA to target interactions; genes are those of the organism named

Weak evidence from HITS-CLIP, PMID 19536157 (2):
MARCHF4, PALLD

Weak evidence from HITS-CLIP, PMID 23313552 (1):
- RTN3 (reticulon 3)

Weak evidence from HITS-CLIP, PMID 23706177 (2):
CPM, N4BP2L2

Weak evidence from HITS-CLIP, PMID 23824327 (1):
FSIP2

Weak evidence from HITS-CLIP, PMID 27418678 (3):
ABI2, ADAMTS4, H2AC12

Weak evidence from PAR-CLIP, PMID 20371350 (1):
- TRAF3 (TNF receptor associated factor 3)

Weak evidence from PAR-CLIP, PMID 21572407 (3):
ITGA2, LCOR, RAB23

Weak evidence from PAR-CLIP, PMID 22012620 (4):
C7orf33, LDHD, SENP1, FRK

Weak evidence from PAR-CLIP, PMID 22100165 (1):
- PLXDC2 (plexin domain containing 2)

Weak evidence from PAR-CLIP, PMID 23446348 (3):
- CFAP418 (cilia and flagella associated protein 418)
- DNAJB6 (DnaJ heat shock protein family (Hsp40) member B6)
- ZNF394 (zinc finger protein 394)

Weak evidence from PAR-CLIP, PMID 23592263 (9):
TRIB1 POLR2D RPS24 SETX POGZ FYRD1 VMP1 POC1A GLUD1

Weak evidence from PAR-CLIP, PMID 24398324 (1):
TSKU

Weak evidence from PAR-CLIP, PMID 26701625 (2):
- SOCS7 (suppressor of cytokine signaling 7)
- GLIS2 (GLIS family zinc finger 2)

Weak evidence from PAR-CLIP, PMID 27292025 (2):
GABARAP, NDNF

microRNA: hsa-miR-4694-5p
